Pathway: 1-deoxy-D-xylulose 5-phosphate biosynthesis
Organism: Nitratidesulfovibrio vulgaris (strain ATCC 29579 / DSM 644 / CCUG 34227 / NCIMB 8303 / VKM B-1760 / Hildenborough) (Desulfovibrio vulgaris)

Class: Metabolic intermediate biosynthesis

Sub-pathway: 1-deoxy-D-xylulose 5-phosphate from D-glyceraldehyde 3-phosphate and pyruvate
Step 1 of 1: 1-deoxy-D-xylulose-5-phosphate synthase, gene dxs (DVU_1350), UniProt Q72CD3, EC 2.2.1.7
  D-glyceraldehyde 3-phosphate + pyruvate + H(+) = 1-deoxy-D-xylulose 5-phosphate + CO2 [RHEA:12605]
  Cofactors: Mg(2+), thiamine diphosphate
  Evidence for the pathway: by sequence model
